Organism: Homo sapiens
Category: Metabolite Pathway / Metabolic

Description
Fluspirilene is a drug that is not metabolized by the human body as determined by current research and biotransformer analysis. Fluspirilene passes through the liver and is then excreted from the body mainly through the kidney.

Proteins
Solute carrier organic anion transporter family member 1B1 (SLCO1B1, Q9Y6L6)

Compounds and other labels in the diagram
Fluspirilene; Liver

References
PMID 29126136, PMID 10358072, PMID 10601278, PMID 10644574

Pathway: Fluspirilene Drug Metabolism (SMP0130910)